Relations of Homo sapiens chenodeoxycholate in HumanCyc, through Pathway Commons
Pathway Commons derived these pairs by rule from the database's reactions. Any PMIDs belong to those reactions, and may not test the pair.

chenodeoxycholate is used to produce UDP(3-).
chenodeoxycholate reacts with UDP-alpha-D-galactose(2-).